Pathway figure: Interplay of carbon dioxide and peroxide metabolism in mammalian cells
Paper: Interplay of carbon dioxide and peroxide metabolism in mammalian cells. Rafael Radi. J Biol Chem. 2022 Sep;298(9):102358. PMC9485056, F6

Caption: Carbon dioxide–derived oxidants in the macrophage phagosome. Engulfment of pathogens in the phagosome leads to a series of metabolic events directed to cause oxidative killing of the invader microbial cell. In this regard, activation of NOX leads to the formation of O2•- and H2O2 and in the case of immunostimulated cells, the concomitant generation of •NO and peroxynitrite. These processes are coupled with the activation of the PPP that generates NADPH for the catalytic action of NOX and NOS and CO2 that can diffuse inside the phagosomal lumen and contribute to the formation of HCO4- and ONOOCO2−. At the same time, membrane-bound ATP-dependent pumps release H+ toward the phagosome causing a drop in pH. NOS, nitric oxide synthase; NOX, NADPH oxidase; PPP, pentose phosphate pathway.
